MNXR123371: acyl-CoA hydrolase

Reaction: 3-hydroxybenzoate + H(+) + CoA = 3-hydroxybenzoyl-CoA + H2O
Mass and charge balanced.
Compounds:
- 3-hydroxybenzoate (MNXM1091763; chebi:16193), C7H5O3, charge -1, SMILES O=C([O-])C1=CC=CC(O)=C1
- H(+) (MNXM1; mnx:PROTON), H, charge 1, SMILES [H+]
- CoA (MNXM727276; chebi:57287), C21H32N7O16P3S, charge -4, SMILES CC(C)(COP(=O)([O-])OP(=O)([O-])OC[C@H]1O[C@@H](N2C=NC3=C2N=CN=C3N)[C@H](O)[C@@H]1OP(=O)([O-])[O-])[C@@H](O)C(=O)NCCC(=O)NCCS
- 3-hydroxybenzoyl-CoA (MNXM1307; chebi:57342), C28H36N7O18P3S, charge -4, SMILES CC(C)(COP(=O)([O-])OP(=O)([O-])OC[C@H]1O[C@@H](N2C=NC3=C2N=CN=C3N)[C@H](O)[C@@H]1OP(=O)([O-])[O-])[C@@H](O)C(=O)NCCC(=O)NCCSC(=O)C1=CC(O)=CC=C1
- H2O (WATER; mnx:WATER), H2O, charge 0, SMILES [H]O[H]
EC numbers: 3.1.2; 3.1.2.-; 3.1.2.20 (acyl-CoA hydrolase); 3.1.2.23 (4-hydroxybenzoyl-CoA thioesterase)

The same reaction in each source database:
- MetaCyc RXN0-7046: 3-hydroxybenzoyl-CoA + H2O => 3-hydroxybenzoate + coenzyme A + H+
- SABIO-RK 12737: H2O + 3-Hydroxybenzoyl-CoA = Coenzyme A + 3-Hydroxybenzoate
- ModelSEED rxn40518: H2O + 3-Hydroxybenzoyl-CoA = CoA + H+ + 3-Hydroxybenzoate
